assimilatory sulfate reduction III

Source: MetaCyc pathway diagram

Processes:
1. sulfate + H+ + ATP <=> diphosphate + APS
   catalysed by: sulfate adenylyltransferase; Met3 (needs or is activated by Mg2+) (inhibited by hydrogen sulfide, APS, AMP); APS4; Sat; ATP sulfurylase [chloroplast]; 3'-phosphoadenosine 5'-phosphosulfate synthase 2; sulfate adenylyltransferase (CysN, CysD); 3'-phosphoadenosine 5'-phosphosulfate synthase 1; assimilatory sulfate adenylyltransferase (CysN, CysD); APS3
2. a reduced thioredoxin + APS => sulfite + an oxidized thioredoxin + 2 H+ + AMP
   catalysed by: CysH
3. 5 H+ + sulfite + 3 NADPH => 3 H2O + hydrogen sulfide + 3 NADP+

Identifier: PWY-6683
